sabinene-hydrate synthase
EC 4.2.3.11
Class: Lyases > Carbon-oxygen lyases > Acting on phosphates
Systematic name: geranyl-diphosphate diphosphate-lyase (cyclizing, sabinene-hydrate-forming)
Also called: sabinene hydrate cyclase

[Reaction]
geranyl diphosphate + H2O = sabinene hydrate + diphosphate

[Reactions in KEGG]
Geranyl diphosphate + H2O <=> Sabinene hydrate + Diphosphate (R02006)

[Substrates]
geranyl diphosphate; H2O

[Products]
sabinene hydrate; diphosphate

[Pathways]
Monoterpenoid biosynthesis (map00902)
Metabolic pathways (map01100)
Biosynthesis of secondary metabolites (map01110)

[Comment]
Both cis- and trans- isomers of sabinene hydrate are formed. (3R)-Linalyl diphosphate is an intermediate in the reaction

[History]
EC 4.2.3.11 created 1992 as EC 4.6.1.9, transferred 2000 to EC 4.2.3.11

[References]
Hallahan TW and Croteau R. Monoterpene biosynthesis: demonstration of a geranyl pyrophosphate:sabinene hydrate cyclase in soluble enzyme preparations from sweet marjoram (Majorana hortensis). Arch Biochem Biophys 264:618-31 (1988) PMID:3401015
Hallahan TW and Croteau R. Monoterpene biosynthesis: mechanism and stereochemistry of the enzymatic cyclization of geranyl pyrophosphate to (+)-cis- and (+)-trans-sabinene hydrate. Arch Biochem Biophys 269:313-26 (1989) PMID:2916845
